Pathway figure: smicroRNA-340 as a modulator of RAS-RAF-MAPK signaling in melanoma
Paper: smicroRNA-340 as a modulator of RAS-RAF-MAPK signaling in melanoma. Ashley M. Poenitzsch, et al. Arch Biochem Biophys. ;563:118-124. PMC4221550, F3
Possible Homo sapiens genes, matched automatically to the figure's text: NGF, MPI, EGF, EGFR, SRF, FGR, GRB2, BRAF, MOS, MYC

Caption: Predicted miR-340 targets are oval and outlined in a solid line and targets found to be predicted and regulated by miR-340 are oval and outlined in a dashed line. MAPK components not predicted to be targeted by miR-340 are depicted as a solid outlined hexagon. miR-340 target predictions are based on prediction overlap between at least 4 of 6 miRNA target prediction databases including DIANAmT, miRanda, miRDB, miRWalk, RNA22, and TargetScan.
